GYS1
Organism: Homo sapiens
Identifier: P13807
Protein name: Glycogen [starch] synthase, muscle

Regulation collected from pathway and interaction resources:
- GSK3B (Glycogen synthase kinase-3 beta) inhibits GYS1 [HINT, HPRD, HPRD-phos, IntAct, KEGG, NetworKIN, PhosphoNetworks, PhosphoPoint, PhosphoSite, SIGNOR, SPIKE, Wang, iPTMnet, phosphoELM; PMID 10481074, 16282323, 21985244, 24165324, 11427888, 18669648, 18691976, 19651622, 19664994, 2117608, 6772446, 17570479, 14593110, 12615961, 17145710]
- MAPK11 (Mitogen-activated protein kinase 11) acts on GYS1 [HPRD, PhosphoSite, iPTMnet, phosphoELM; PMID 14680475, 17698598, 19339242, 22510711, 29541418]
- PRKACA (cAMP-dependent protein kinase catalytic subunit alpha) inhibits GYS1 [HPRD, HPRD-phos, KEGG, PhosphoPoint, PhosphoSite, SIGNOR, iPTMnet; PMID 18691976, 19413330, 2117608, 196939, 6263629]
- CSNK2A1 (Casein kinase II subunit alpha) acts on GYS1 [HPRD, HPRD-phos, PhosphoPoint, PhosphoSite, SIGNOR, iPTMnet, phosphoELM; PMID 18669648, 19651622, 20068231, 2117608]
- PPP1R3C (Protein phosphatase 1 regulatory subunit 3C) activates GYS1 [HINT, IntAct, SIGNOR, Wang; PMID 28330616, 33961781, 36551183]
- CSNK2A1+CSNK2B complex inhibits GYS1 [SPIKE; PMID 11584304, 12615961]
- DYRK2 (Dual specificity tyrosine-phosphorylation-regulated kinase 2) inhibits GYS1 [SPIKE, Sparser, iPTMnet; PMID 29541418, 14593110]
- PASK (PAS domain-containing serine/threonine-protein kinase) inhibits GYS1 [SIGNOR, Sparser, iPTMnet; PMID 29541418, 16275910]
- PPP1CA (Serine/threonine-protein phosphatase PP1-alpha catalytic subunit) activates GYS1 [HINT, KEGG, Wang; PMID 28330616, 33961781]
- PPP1R3A (Protein phosphatase 1 regulatory subunit 3A) activates GYS1 [SIGNOR, SPIKE, Wang; PMID 8250835, 15632169]
- ALPP (Alkaline phosphatase, placental type) acts on GYS1 [DEPOD; PMID 6243946]
- DYRK1A (Dual specificity tyrosine-phosphorylation-regulated kinase 1A) inhibits GYS1 [SIGNOR; PMID 14593110]
- DYRK1B (Dual specificity tyrosine-phosphorylation-regulated kinase 1B) inhibits GYS1 [SIGNOR; PMID 14593110]
- GSK3A (Glycogen synthase kinase-3 alpha) inhibits GYS1 [SIGNOR, iPTMnet; PMID 14593110]
- MAPKAPK5 (MAP kinase-activated protein kinase 5) acts on GYS1 [HPRD, PhosphoPoint; PMID 9628874]
- PPP1R3B (Protein phosphatase 1 regulatory subunit 3B) activates GYS1 [SIGNOR, Wang; PMID 36551183]
- PRKAA1+PRKAA2+PRKAB1+PRKAB2+PRKAG1+PRKAG2+PRKAG3 complex inhibits GYS1 [SIGNOR; PMID 22233421]
- PRKAG2 (5'-AMP-activated protein kinase subunit gamma-2) inhibits GYS1 [KEGG, SIGNOR; PMID 22233421]
- Signalling regulators without a cited paper, each activates GYS1: PPP1CB, PPP1CC, PPP1R3D [Wang]
- HIF1A (Hypoxia-inducible factor 1-alpha) induces transcription of GYS1 [DoRothEA-A, HTRIdb, Pavlidis2021, TFe, DoRothEA confidence A; PMID 19828020, 20300197]
- hsa-miR-122a;hsa-miR-122 targets the mRNA of GYS1 [miRTarBase; PMID 18073344]
- hsa-miR-140 targets the mRNA of GYS1 [miRTarBase; PMID 34113143]
- Phosphorylation at Ser8 by PRKACA [HPRD, KEA, PhosphoSite, SIGNOR; PMID 2117608, 6263629]; PRKAG2 [SIGNOR; PMID 22233421]; PRKAG1 [SIGNOR; PMID 22233421]; PRKAG3 [SIGNOR; PMID 22233421]; PRKAA1 [SIGNOR; PMID 22233421]; PRKAB1 [SIGNOR; PMID 22233421]; PRKAB2 [SIGNOR; PMID 22233421]; PRKAA2 [SIGNOR; PMID 22233421]
- Phosphorylation at Ser10 by CSNK2A1 [HPRD, KEA, PhosphoSite, SIGNOR; PMID 2117608]
- Phosphorylation at Ser641 by GSK3B [HPRD, KEA, PhosphoNetworks, PhosphoSite, SIGNOR, phosphoELM; PMID 11427888, 18669648, 6772446, 14593110]; DYRK1A [SIGNOR; PMID 14593110]; DYRK1B [SIGNOR; PMID 14593110]; GSK3A [SIGNOR; PMID 14593110]
- Phosphorylation at Ser645 by GSK3B [HPRD, KEA, PhosphoNetworks, PhosphoSite, SIGNOR, phosphoELM; PMID 11427888, 18669648, 18691976, 19664994, 6772446, 17570479]; CSNK2A1 [SIGNOR; PMID 2117608]; MAPK11 [HPRD, PhosphoSite, phosphoELM]
- Phosphorylation at Ser647 by CSNK2A1 [HPRD, KEA, PhosphoSite, phosphoELM; PMID 18669648, 2117608]
- Phosphorylation at Ser649 by GSK3B [HPRD, KEA, PhosphoNetworks, PhosphoSite, SIGNOR, phosphoELM; PMID 11427888, 18669648, 6772446, 17570479]; CSNK2A1 [SIGNOR; PMID 2117608]
- Phosphorylation at Ser652 by CSNK2A1 [HPRD, KEA, PhosphoSite; PMID 19651622, 2117608]
- Phosphorylation at Ser653 by GSK3B [HPRD, KEA, PhosphoNetworks, PhosphoSite, SIGNOR; PMID 19651622, 2117608, 11427888]; CSNK2A1 [HPRD, KEA, PhosphoSite, SIGNOR; PMID 19651622, 2117608]; MAPK11 [HPRD, PhosphoSite]
- Phosphorylation at Ser698 by CSNK2A1 [HPRD, KEA, PhosphoSite, SIGNOR; PMID 20068231, 2117608]; PRKACA [SIGNOR; PMID 196939]
- Phosphorylation at Ser701 by CSNK2A1 [HPRD, KEA; PMID 20068231, 2117608]
- Phosphorylation at Ser710 by PRKACA [HPRD, KEA, PhosphoSite; PMID 18691976, 19413330, 2117608]
- Phosphorylation at Thr713 by CSNK2A1 [HPRD, KEA, PhosphoSite, SIGNOR; PMID 2117608]
- Phosphorylation at Thr721 by MAPK11 [PhosphoSite, phosphoELM]
- Phosphorylation at Ser727 by MAPK11 [HPRD, PhosphoSite, phosphoELM]
- Binding partners, no direction known: GABARAPL1 [SPIKE; PMID 20562859]; GYG1 [HINT, HPRD, HuRI, IntAct, Lit-BM-17, SPIKE; PMID 17055998, 35271311, 35690592, 35793618, 35835870, 16189514, 25416956]; GYG2 [HINT, HPRD, IntAct, SPIKE; PMID 33961781, 35271311, 9346895, 16189514]; IHO1 [HuRI, IntAct; PMID 25416956, 32296183]

Intercellular roles and location: intracellular
SIGNOR pathways: Insulin Signaling; PI3K/AKT Signaling
NetPath pathways: Kit Receptor